Drug group: Aleniglipron
KEGG drug group DG03376

[Class]
  Antidiabetic agent
  DG02044  Hypoglycemic agent
  DG01493  GLP-1 receptor agonist

[Members]
  D13248  Aleniglipron (USAN/INN)
  D13249  Aleniglipron L-alginine (USAN)
